MNXR206035: reaction in the MetaNetX namespace

Reaction: L-lysine (MNXM1364268) + L-isoleucine (MNXM728337) + L-tyrosine (MNXM76) = Lysyl-Tyrosyl-Isoleucine (MNXM1560672) + 2 H2O (WATER)
Mass and charge balanced.
Compounds:
- L-lysine (MNXM1364268; chebi:32551), C6H15N2O2, charge 1, SMILES [NH3+]CCCC[C@H]([NH3+])C(=O)[O-]
- L-isoleucine (MNXM728337; chebi:58045), C6H13NO2, charge 0, SMILES CC[C@H](C)[C@H]([NH3+])C(=O)[O-]
- L-tyrosine (MNXM76; chebi:58315), C9H11NO3, charge 0, SMILES [NH3+][C@@H](CC1=CC=C(O)C=C1)C(=O)[O-]
- Lysyl-Tyrosyl-Isoleucine (MNXM1560672; vmhM:lystyrile), C21H35N4O5, charge 1, SMILES CCC(C)C(N=C(O)C(CC1=CC=C(O)C=C1)N=C(O)C(N)CCCC[NH3+])C(=O)O
- H2O (WATER; mnx:WATER), H2O, charge 0, SMILES [H]O[H]

The same reaction in each source database:
- VMH LYSTYRILEr: 2 Water + Lysyl-Tyrosyl-Isoleucine => L-lysine + L-tyrosine + L-isoleucine
